MNXR207171: reaction in the MetaNetX namespace

Reaction: 3 N,N'-diacetylchitobiose = 2 chitin + H2O
Mass and charge balanced.
Compounds:
- N,N'-diacetylchitobiose (MNXM1106005; chebi:28681), C16H28N2O11, charge 0, SMILES CC(=O)N[C@H]1[C@H](O[C@H]2[C@H](O)[C@@H](NC(C)=O)C(O)O[C@@H]2CO)O[C@H](CO)[C@@H](O)[C@@H]1O
- chitin (MNXM1560576; vmhM:chtn), C24H41N3O16, charge 0, SMILES CC(O)=NC1C(O)OC(CO)C(OC2OC(CO)C(OC3OC(CO)C(O)C(O)C3N=C(C)O)C(O)C2N=C(C)O)C1O
- H2O (WATER; mnx:WATER), H2O, charge 0, SMILES [H]O[H]

The same reaction in each source database:
- VMH r1374: Water + 2 chitin => 3 Chitobiose
